Phenolsulfonphthalein
Homo sapiens, Comparative Toxicogenomics Database, MeSH D010637

Phenolsulfonphthalein results in increased expression of protein:
- PGR (PMID 3458212)

Phenolsulfonphthalein results in increased expression of mRNA:
- POU5F1 (PMID 22132214)

Interactions in context:
- [Phenolsulfonphthalein deficiency co-treated with bisphenol A] results in increased expression of ACTBL2 protein (PMID 31629898)
- [Phenolsulfonphthalein deficiency co-treated with bisphenol A deficiency] results in increased expression of AFAP1 protein (PMID 31629898)
- Phenolsulfonphthalein results in decreased phosphorylation of and results in decreased activity of AKT1 protein (PMID 17203231)
- [Phenolsulfonphthalein deficiency co-treated with bisphenol A deficiency] results in increased expression of ANKRD17 protein (PMID 31629898)
- [Phenolsulfonphthalein deficiency co-treated with bisphenol A deficiency] results in increased expression of ANXA11 protein (PMID 31629898)
- [Phenolsulfonphthalein deficiency co-treated with bisphenol A deficiency] results in increased expression of ANXA3 protein (PMID 31629898)
- [Phenolsulfonphthalein deficiency co-treated with bisphenol A deficiency] results in increased expression of ARCN1 protein (PMID 31629898)
- [Phenolsulfonphthalein deficiency co-treated with bisphenol A deficiency] results in increased expression of ASAP1 protein (PMID 31629898)
- [Phenolsulfonphthalein deficiency co-treated with bisphenol A] results in increased expression of BCL2L1 protein (PMID 31629898)
- [Phenolsulfonphthalein deficiency co-treated with bisphenol A deficiency] results in increased expression of CDH1 protein (PMID 31629898)
- [Phenolsulfonphthalein deficiency co-treated with bisphenol A] results in decreased expression of CDH1 protein (PMID 31629898)
- [Phenolsulfonphthalein deficiency co-treated with bisphenol A] results in increased expression of CDH2 protein (PMID 31629898)
- [Phenolsulfonphthalein deficiency co-treated with bisphenol A deficiency] results in increased expression of CFL2 protein (PMID 31629898)
- [Phenolsulfonphthalein deficiency co-treated with bisphenol A deficiency] results in increased expression of CKAP5 protein (PMID 31629898)
- [Phenolsulfonphthalein deficiency co-treated with bisphenol A] results in increased expression of CTCF protein (PMID 31629898)
- [Phenolsulfonphthalein deficiency co-treated with bisphenol A deficiency] results in increased expression of CTNNB1 protein (PMID 31629898)
- [Phenolsulfonphthalein deficiency co-treated with bisphenol A deficiency] results in increased expression of CTNNBL1 protein (PMID 31629898)
- [Phenolsulfonphthalein deficiency co-treated with bisphenol A] results in increased expression of CTNND1 protein (PMID 31629898)
- [Phenolsulfonphthalein deficiency co-treated with bisphenol A deficiency] results in increased expression of DNM1 protein (PMID 31629898)
- [Phenolsulfonphthalein deficiency co-treated with bisphenol A] results in increased expression of DNM2 protein (PMID 31629898)
- [Phenolsulfonphthalein deficiency co-treated with bisphenol A deficiency] results in increased expression of DSG2 protein (PMID 31629898)
- [Phenolsulfonphthalein deficiency co-treated with bisphenol A deficiency] results in increased expression of DYNC1LI1 protein (PMID 31629898)
- [Phenolsulfonphthalein deficiency co-treated with bisphenol A deficiency] results in increased expression of DYNLT1 protein (PMID 31629898)
- [Phenolsulfonphthalein deficiency co-treated with bisphenol A] results in increased expression of EIF2B4 protein (PMID 31629898)
- [Phenolsulfonphthalein deficiency co-treated with bisphenol A] results in increased expression of EIF4A3 protein (PMID 31629898)
- [Phenolsulfonphthalein deficiency co-treated with bisphenol A deficiency] inhibits the reaction [ESRRG protein binds to GJA1 protein binds to SNAI1 protein] (PMID 31629898)
- [Phenolsulfonphthalein deficiency co-treated with bisphenol A] inhibits the reaction [ESRRG protein binds to GJA1 protein binds to SNAI1 protein] (PMID 31629898)
- [Phenolsulfonphthalein deficiency co-treated with bisphenol A] results in increased expression of ESRRG protein (PMID 31629898)
- [Phenolsulfonphthalein deficiency co-treated with bisphenol A deficiency] results in increased expression of G3BP1 protein (PMID 31629898)
- [Phenolsulfonphthalein deficiency co-treated with bisphenol A deficiency] results in increased expression of GDI2 protein (PMID 31629898)
- [Phenolsulfonphthalein co-treated with bisphenol A deficiency] results in increased expression of GJA1 protein (PMID 31629898)
- [Phenolsulfonphthalein deficiency co-treated with bisphenol A deficiency] results in decreased expression of GJA1 protein (PMID 31629898)
- [Phenolsulfonphthalein deficiency co-treated with bisphenol A] results in increased expression of GJA1 protein (PMID 31629898)
- [Phenolsulfonphthalein deficiency co-treated with bisphenol A deficiency] results in increased expression of GNA13 protein (PMID 31629898)
- [Phenolsulfonphthalein deficiency co-treated with bisphenol A deficiency] results in increased expression of GNAI1 protein (PMID 31629898)
- [Phenolsulfonphthalein deficiency co-treated with bisphenol A] results in increased expression of H2AC12 protein (PMID 31629898)
- [Phenolsulfonphthalein deficiency co-treated with bisphenol A] results in increased expression of IQGAP2 protein (PMID 31629898)
- [Phenolsulfonphthalein deficiency co-treated with bisphenol A deficiency] results in increased expression of KIF5B protein (PMID 31629898)
- [Phenolsulfonphthalein deficiency co-treated with bisphenol A] results in increased expression of KPNA3 protein (PMID 31629898)
- [Phenolsulfonphthalein deficiency co-treated with bisphenol A] results in increased expression of KRT31 protein (PMID 31629898)
- [Phenolsulfonphthalein deficiency co-treated with bisphenol A] results in increased expression of KRT34 protein (PMID 31629898)
- [Phenolsulfonphthalein deficiency co-treated with bisphenol A] results in increased expression of KRT84 protein (PMID 31629898)
- [Phenolsulfonphthalein deficiency co-treated with bisphenol A] results in increased expression of LSG1 protein (PMID 31629898)
- MPO protein promotes the reaction [Phenolsulfonphthalein binds to Halogens] (PMID 31288001)
- MPO protein results in increased oxidation of Phenolsulfonphthalein (PMID 31288001)
- [MPO protein results in increased oxidation of Phenolsulfonphthalein] which results in decreased abundance of Glutathione (PMID 31288001)
- [MPO protein results in increased oxidation of Phenolsulfonphthalein] which results in increased abundance of Glutathione Disulfide (PMID 31288001)
- Phenolsulfonphthalein promotes the reaction [MPO protein promotes the reaction [chlorodimedone binds to Chlorine]] (PMID 31288001)
- [Phenolsulfonphthalein deficiency co-treated with bisphenol A deficiency] results in increased expression of MYH1 protein (PMID 31629898)
- [Phenolsulfonphthalein deficiency co-treated with bisphenol A deficiency] results in increased expression of MYO10 protein (PMID 31629898)
- [Phenolsulfonphthalein deficiency co-treated with bisphenol A] results in increased expression of MYO5C protein (PMID 31629898)
- [Phenolsulfonphthalein deficiency co-treated with bisphenol A] results in increased expression of NEMF protein (PMID 31629898)
- [Phenolsulfonphthalein deficiency co-treated with bisphenol A] results in increased expression of NFIB protein (PMID 31629898)
- [Phenolsulfonphthalein deficiency co-treated with bisphenol A] results in increased expression of NIFK protein (PMID 31629898)
- [Phenolsulfonphthalein deficiency co-treated with bisphenol A] results in increased expression of NOC3L protein (PMID 31629898)
- [Phenolsulfonphthalein deficiency co-treated with bisphenol A] results in increased expression of PCBP1 protein (PMID 31629898)
- [Phenolsulfonphthalein deficiency co-treated with bisphenol A] results in increased expression of PHF14 protein (PMID 31629898)
- [Phenolsulfonphthalein deficiency co-treated with bisphenol A] results in increased expression of PHF5A protein (PMID 31629898)
- [Phenolsulfonphthalein deficiency co-treated with bisphenol A deficiency] results in increased expression of RAB12 protein (PMID 31629898)
- [Phenolsulfonphthalein deficiency co-treated with bisphenol A deficiency] results in increased expression of RAB14 protein (PMID 31629898)
- [Phenolsulfonphthalein deficiency co-treated with bisphenol A deficiency] results in increased expression of RAB24 protein (PMID 31629898)
- [Phenolsulfonphthalein deficiency co-treated with bisphenol A deficiency] results in increased expression of RAB27A protein (PMID 31629898)
- [Phenolsulfonphthalein deficiency co-treated with bisphenol A deficiency] results in increased expression of RAB27B protein (PMID 31629898)
- [Phenolsulfonphthalein deficiency co-treated with bisphenol A] results in increased expression of RAB5C protein (PMID 31629898)
- [Phenolsulfonphthalein deficiency co-treated with bisphenol A] results in increased expression of RALA protein (PMID 31629898)
- [Phenolsulfonphthalein deficiency co-treated with bisphenol A deficiency] results in increased expression of RALB protein (PMID 31629898)
- [Phenolsulfonphthalein deficiency co-treated with bisphenol A deficiency] results in increased expression of RAP2B protein (PMID 31629898)
- [Phenolsulfonphthalein deficiency co-treated with bisphenol A] results in increased expression of RASIP1 protein (PMID 31629898)
- [Phenolsulfonphthalein deficiency co-treated with bisphenol A deficiency] results in increased expression of RMDN3 protein (PMID 31629898)
- [Phenolsulfonphthalein deficiency co-treated with bisphenol A deficiency] results in increased expression of RRAS protein (PMID 31629898)
- [Phenolsulfonphthalein deficiency co-treated with bisphenol A] results in increased expression of RRP9 protein (PMID 31629898)
- [Phenolsulfonphthalein deficiency co-treated with bisphenol A deficiency] results in increased expression of SCAMP3 protein (PMID 31629898)
- [Phenolsulfonphthalein co-treated with bisphenol A deficiency] results in increased expression of SNAI1 protein (PMID 31629898)
- [Phenolsulfonphthalein deficiency co-treated with bisphenol A deficiency] results in decreased expression of SNAI1 protein (PMID 31629898)
- [Phenolsulfonphthalein deficiency co-treated with bisphenol A] results in increased expression of SNAI1 protein (PMID 31629898)
- [Phenolsulfonphthalein deficiency co-treated with bisphenol A] results in increased expression of SRP14 protein (PMID 31629898)
- [Phenolsulfonphthalein deficiency co-treated with bisphenol A] results in increased expression of SSBP1 protein (PMID 31629898)
- [Phenolsulfonphthalein deficiency co-treated with bisphenol A deficiency] results in increased expression of TLN1 protein (PMID 31629898)
- [Phenolsulfonphthalein deficiency co-treated with bisphenol A] results in increased expression of TUBA1A protein (PMID 31629898)
- [Phenolsulfonphthalein deficiency co-treated with bisphenol A] results in increased expression of TUBB3 protein (PMID 31629898)
- UGT2B15 protein results in increased glucuronidation of Phenolsulfonphthalein (PMID 8399210)
- [Phenolsulfonphthalein deficiency co-treated with bisphenol A] results in increased expression of UTP3 protein (PMID 31629898)
- [Phenolsulfonphthalein deficiency co-treated with bisphenol A] results in increased expression of UTP6 protein (PMID 31629898)
- [Phenolsulfonphthalein deficiency co-treated with bisphenol A] results in increased expression of VIM protein (PMID 31629898)
- [Phenolsulfonphthalein deficiency co-treated with bisphenol A] results in increased expression of YBX3 protein (PMID 31629898)

Effects on cell and tissue processes:
- [Phenolsulfonphthalein deficiency co-treated with bisphenol A] results in increased actin cytoskeleton reorganization, in A549 Cells, Actin Cytoskeleton (PMID 31629898)
- bisphenol A inhibits the reaction [[Phenolsulfonphthalein deficiency co-treated with Doxorubicin deficiency] results in decreased apoptotic process], in A549 Cells (PMID 31629898)
- bisphenol A inhibits the reaction [[Phenolsulfonphthalein deficiency co-treated with Paclitaxel deficiency] results in decreased apoptotic process], in A549 Cells (PMID 31629898)
- [Phenolsulfonphthalein deficiency co-treated with Doxorubicin deficiency] results in decreased apoptotic process, in A549 Cells (PMID 31629898)
- [Phenolsulfonphthalein deficiency co-treated with Paclitaxel deficiency] results in decreased apoptotic process, in A549 Cells (PMID 31629898)
- [Phenolsulfonphthalein co-treated with bisphenol A deficiency] results in increased cell migration, in A549 Cells (PMID 31629898)
- [Phenolsulfonphthalein deficiency co-treated with bisphenol A deficiency] results in decreased cell migration, in A549 Cells (PMID 31629898)
- [Phenolsulfonphthalein deficiency co-treated with bisphenol A] results in increased cell migration, in A549 Cells (PMID 31629898)
- [Phenolsulfonphthalein deficiency co-treated with bisphenol A deficiency] results in decreased cell population proliferation, in A549 Cells (PMID 31629898)
- [Phenolsulfonphthalein deficiency co-treated with bisphenol A] results in increased cell population proliferation, in A549 Cells (PMID 31629898)
- Phenolsulfonphthalein promotes the reaction [afimoxifene results in decreased cell population proliferation], in Mammary Glands, Human, Cell Line, Tumor (PMID 3458212)
- Phenolsulfonphthalein promotes the reaction [Tamoxifen results in decreased cell population proliferation], in Mammary Glands, Human, Cell Line, Tumor (PMID 3458212)
- Phenolsulfonphthalein results in increased cell population proliferation, in Mammary Glands, Human, Cell Line, Tumor (PMID 3458212)
- [aristolochic acid I affects cellular metabolic process] which results in increased abundance of Phenolsulfonphthalein, in Kidney, Cell Line (PMID 33212167)
